Olfr490 (MGI:MGI:3030324)
Organism: Mus musculus
Type: Gene Ontology causal activity model

Annotated activities:
- Or5p66 acts causally upstream of or within G protein-coupled receptor signaling pathway [sequence alignment: PMID 14611657]
- Or5p66 acts causally upstream of or within sensory perception of smell [sequence alignment: PMID 14611657]
- Or5p66 has olfactory receptor activity [sequence alignment: PMID 14611657]
Other statements:
- Or5p66 (located in membrane) [sequence alignment: PMID 14611657]